Pathway figure: Oxidative Stress in the Pathogenesis of Atherothrombotic Diseases
Paper: Role of Oxidative Stress in the Pathogenesis of Atherothrombotic Diseases. Giovanna Petrucci, et al. Antioxidants (Basel). 2022 Jul;11(7):1408. PMC9312358, F4
Text mining of the figure suggests these Homo sapiens genes: SIRT3, SIRT1, SOD1, SOD2, HES1, VCAM1, ICAM1, NOTCH1
Text mining of the figure suggests these Mus musculus genes: oh, H20, Sirt3, Sirt1, Sod1, Sod2, Hes1, Nfe2l2, Vcam1, Icam1, Notch1

Caption: Possible mechanisms of action of antioxidant compounds. (A) Effects on ROS production or scavenger systems. Resveratrol (RSV) inhibits NADPH oxidase (NOX) and increases paraoxonase (PON) activity. Vitamin D and ascorbic acid (Vitamin C) inhibit NOX and increase superoxide dismutase (SOD) activity. Vitamin B6 is involved in glutathione peroxidase (GPX) synthesis. Alpha-lipoic acid (ALA) regenerates glutathione (GSH). Melatonin enhances glutathione peroxidase (GPX) and thioredoxin (Trx), reducing ROS. Melatonin and acacetin, through the mitochondrial Sirtuin-3 (SIRT-3) pathway, increase SOD scavenger activity. Stevioside enhances both SOD and peroxisomal catalase. n-3 polyunsaturated fatty acids (n3-PUFA) enhance SOD activity. (B) Inhibition of ROS-activated pathways involved in atherosclerosis. Melatonin can activate the Notch homolog 1 (Notch-1) pathway and restore, through hairy and enhancers of split-1 (HES-1), the Phosphatidyl Inositol 3-Kinase/Protein kinase B/Endothelial nitric oxide synthase (PI3K/Akt/eNOS) pathway, which is inhibited by ROS. ROS-induced PI3K/Akt/eNOS inhibition decreases NO and vasoprotection. Vitamin D and n3-PUFA, through the activation of nuclear factor erythroid 2-related factor 2 (Nrf-2), stimulates protein kinase B/Endothelial nitric oxide synthase/NO (Akt/eNOS /NO) pathway and NO release. Resveratrol (RSV) increases Akt activity, increasing NO and vasoprotection, and through Sirtuin-1(SIRT-1) pathway, inhibits ROS-induced nuclear factor kappa-light-chain-enhancer of activated B cells (NF-κB) deacetylation, which upregulates the nuclear transcription of vascular cell adhesion protein-1 (VCAM-1) and intercellular adhesion molecule-1 (ICAM-1), leading to monocyte adhesion. (C) Inhibition of lipid peroxidation. Melatonin can scavenge •OH and lipid peroxyl radicals. Vitamin E can scavenger lipid peroxyl radicals. Vitamin C can regenerate preferentially the Vitamin E radical and the ascorbic acid radical can be regenerated by GSH. ALA can regenerate both ascorbate and tocopherol radicals. n3-PUFA increases PON activity and reduces lipid peroxidation. Abbreviations: Asc: ascorbic acid (reduced); DHA: dehydroascorbic acid (oxidized); DHLA: hydrolipidic acid; GSSG: oxidized glutathione; MDA: malondialdehyde; NICD: notch 1 intracellular domain; UL: unsaturated lipid; VE-O: vitamin E oxidized; VE-OH: vitamin E reduced. Green arrows: activation; red block signs: inhibition.
